IKK activation signaling (through PKC beta and CARMA1:BCL10:MALT1) ( B cell receptor signaling )

Organism: Homo sapiens
Source: INOH (Pathway Commons 12) P12

Evidence (PubMed): 17098202

Steps in order:

Step 1. Phosphorylation
Reaction: CARMA1 → CARMA1_p {phosphorylated at 645, phosphorylated at 552}
Location: extrinsic component of cytoplasmic side of plasma membrane
Catalysed by: PKC beta
Where:
  CARMA1: any of CARD11
  CARMA1_p: any of CARD11
  PKC beta: any of PRKCB
Evidence (PubMed): 16356855, 17098202
Followed by: step 2

Step 2. Binding
Reaction: CARMA1_p {phosphorylated at 645, phosphorylated at 552} [extrinsic component of cytoplasmic side of plasma membrane] + BCL10:MALT1 [cytosol] → CBM complex {form 1} [extrinsic component of cytoplasmic side of plasma membrane]
Where:
  BCL10:MALT1 = complex of BCL10, MALT1
  BCL10: any of BCL10
  MALT1: any of MALT1
  CBM complex {form 1} = complex of CARMA1_p {phosphorylated at 645, phosphorylated at 552}, BCL10, MALT1
Evidence (PubMed): 17098202
Followed by: step 3

Step 3. Binding
Reaction: CBM complex {form 2} [extrinsic component of cytoplasmic side of plasma membrane] + TRAF6 [cytosol] → CBM complex:TRAF6 {form 2} [extrinsic component of cytoplasmic side of plasma membrane]
Where:
  CBM complex {form 2} = complex of MALT1, CARMA1_p {phosphorylated at 552, phosphorylated at 645}, BCL10
  TRAF6: any of TRAF6
  CBM complex:TRAF6 {form 2} = complex of TRAF6, CBM complex {form 1}
Evidence (PubMed): 17098202
Followed by: step 4

Step 4. Ubiquitination reaction
Reaction: TRAF6 → TRAF6_Ub {ubiquitinated}
Location: extrinsic component of cytoplasmic side of plasma membrane
Catalysed by: TRAF6 | E2 Ubiquitin ligase (Ubc13:Uev1A)
Where:
  TRAF6_Ub: any of TRAF6
  E2 Ubiquitin ligase (Ubc13:Uev1A) = complex of Ubc13, Uev1A
  Ubc13: any of UBE2N
  Uev1A: any of UBE2V1
Evidence (PubMed): 17098202
Followed by: step 5

Step 5. Ubiquitination reaction
Reaction: IKK-gamma/NEMO → IKK-gamma/NEMO_Ub {ubiquitinated at 399}
Location: extrinsic component of cytoplasmic side of plasma membrane
Catalysed by: E2 Ubiquitin ligase (Ubc13:Uev1A) | TRAF6_Ub {ubiquitinated}
Where:
  IKK-gamma/NEMO: any of IKBKG
  IKK-gamma/NEMO_Ub: any of IKBKG
Evidence (PubMed): 17098202
Followed by: step 6

Step 6. Phosphorylation
Reaction: IKK-beta → IKK-beta_p {phosphorylated at 181, phosphorylated at 177}
Location: extrinsic component of cytoplasmic side of plasma membrane
Catalysed by: TAK1
Where:
  IKK-beta: any of IKBKB
  IKK-beta_p: any of IKBKB
  TAK1: family of Homo sapiens MAP3K7; Caenorhabditis elegans mom-4
Evidence (PubMed): 17098202

Members (10): BCL10, CARD11, IKBKB, IKBKG, MALT1, MAP3K7, PRKCB, TRAF6, UBE2N, UBE2V1
Caenorhabditis elegans genes: mom-4